A KEGG ortholog group

Reactions catalysed
* ATP + D-Gluconic acid <=> ADP + 6-Phospho-D-gluconate (R01737)

Pathways
* Pentose phosphate pathway (map00030)
* Metabolic pathways (map01100)
* Biosynthesis of secondary metabolites (map01110)
* Microbial metabolism in diverse environments (map01120)
* Carbon metabolism (map01200)

Functional classification
* Enzymes > 2. Transferases > 2.7  Transferring phosphorus-containing groups > 2.7.1  Phosphotransferases with an alcohol group as acceptor > 2.7.1.12  this ortholog

The ortholog described above: gluconokinase
KEGG ortholog K00851
Symbol: idnK, gntK
EC: 2.7.1.12

Genes in model organisms
* Homo sapiens (human): IDNK
* Mus musculus (house mouse): Idnk
* Caenorhabditis elegans (nematode): F26D11.1
* Saccharomyces cerevisiae (budding yeast): YDR248C
* Arabidopsis thaliana (thale cress): AT2G16790
* Escherichia coli K-12 MG1655: gntK, idnK
* Rattus norvegicus (rat): Idnk
* Schizosaccharomyces pombe (fission yeast): idn1
* Oryza sativa japonica (Japanese rice): 9266365
* Pseudomonas aeruginosa PAO1: PA2321

Cross-references
* COG: COG3265
* GO: 0046316

References
* Bausch C et al. Sequence analysis of the GntII (subsidiary) system for gluconate metabolism reveals a novel pathway for L-idonic acid catabolism in Escherichia coli. J Bacteriol 180:3704-10 (1998) PMID:9658018
* Izu H et al. Gene organization and transcriptional regulation of the gntRKU operon involved in gluconate uptake and catabolism of Escherichia coli. J Mol Biol 267:778-93 (1997) PMID:9135111
